Organism: Danio rerio (Zebrafish) (Brachydanio rerio)

Member: GDP-Man:Man(3)GlcNAc(2)-PP-Dol alpha-1,2-mannosyltransferase, gene alg11, UniProt Q7ZW24, EC 2.4.1.131
  an alpha-D-Man-(1->3)-[alpha-D-Man-(1->6)]-beta-D-Man-(1->4)-beta-D-GlcNAc-(1->4)-alpha-D-GlcNAc-diphospho-di-trans,poly-cis-dolichol + 2 GDP-alpha-D-mannose => an alpha-D-Man-(1->2)-alpha-D-Man-(1->2)-alpha-D-Man-(1->3)-[alpha-D-Man-(1->6)]-beta-D-Man-(1->4)-beta-D-GlcNAc-(1->4)-alpha-D-GlcNAc-diphospho-di-trans,poly-cis-dolichol + 2 GDP + 2 H(+) [RHEA:29523]
  Location: Endoplasmic reticulum membrane; Single-pass membrane protein
  Evidence for the pathway: by similarity
Member: UDP-GalNAc:beta-1,3-N-acetylgalactosaminyltransferase 2, gene b3galnt2, UniProt Q502B3, EC 2.4.1.313
  3-O-(N-acetyl-beta-D-glucosaminyl-(1->4)-alpha-D-mannosyl)-L-threonyl-[protein] + UDP-N-acetyl-alpha-D-galactosamine = 3-O-[beta-D-GalNAc-(1->3)-beta-D-GlcNAc-(1->4)-alpha-D-Man]-L-Thr-[protein] + UDP + H(+) [RHEA:37667]
  Location: Golgi apparatus membrane; Single-pass type II membrane protein. Endoplasmic reticulum
Member: Lactosylceramide 1,3-N-acetyl-beta-D-glucosaminyltransferase A, gene b3gnt5a, UniProt Q7T3S5, EC 2.4.1.206
  a beta-D-Gal-(1->4)-beta-D-Glc-(1<->1)-Cer(d18:1(4E)) + UDP-N-acetyl-alpha-D-glucosamine => a beta-D-GlcNAc-(1->3)-beta-D-Gal-(1->4)-beta-D-Glc-(1<->1)-Cer(d18:1(4E)) + UDP + H(+) [RHEA:13905]
  a neolactoside nLc4Cer(d18:1(4E)) + UDP-N-acetyl-alpha-D-glucosamine => a neolactoside IV(3)-beta-GlcNAc-nLc4Cer(d18:1(4E)) + UDP + H(+) [RHEA:23004]
  Location: Golgi apparatus membrane; Single-pass type II membrane protein
  Function: Beta-1,3-N-acetylglucosaminyltransferase that plays a key role in the synthesis of lacto- or neolacto-series carbohydrate chains on glycolipids.
Member: Lactosylceramide 1,3-N-acetyl-beta-D-glucosaminyltransferase B, gene b3gnt5b, UniProt Q5XJP0, EC 2.4.1.206
  a beta-D-Gal-(1->4)-beta-D-Glc-(1<->1)-Cer(d18:1(4E)) + UDP-N-acetyl-alpha-D-glucosamine => a beta-D-GlcNAc-(1->3)-beta-D-Gal-(1->4)-beta-D-Glc-(1<->1)-Cer(d18:1(4E)) + UDP + H(+) [RHEA:13905]
  a neolactoside nLc4Cer(d18:1(4E)) + UDP-N-acetyl-alpha-D-glucosamine => a neolactoside IV(3)-beta-GlcNAc-nLc4Cer(d18:1(4E)) + UDP + H(+) [RHEA:23004]
  Location: Golgi apparatus membrane; Single-pass type II membrane protein
Member: Beta-1,4-galactosyltransferase 5, gene b4galt5, UniProt Q3YL68, EC 2.4.1.-, 2.4.1.274
  a beta-D-glucosyl-(1<->1')-N-acylsphing-4-enine + UDP-alpha-D-galactose => a beta-D-Gal-(1->4)-beta-D-Glc-(1<->1)-Cer(d18:1(4E)) + UDP + H(+) [RHEA:31495]
  Cofactors: Mn(2+)
  Location: Golgi apparatus, Golgi stack membrane; Single-pass type II membrane protein. Golgi apparatus
Member: Beta-1,4-glucuronyltransferase 1, gene b4gat1, UniProt L7YAI7, EC 2.4.1.-
  3-O-[beta-D-Xyl-(1->4)-Rib-ol-P-Rib-ol-P-3-beta-D-GalNAc-(1->3)-beta-D-GlcNAc-(1->4)-(O-6-P-alpha-D-Man)]-Thr-[protein] + UDP-alpha-D-glucuronate = 3-O-[beta-D-GlcA-(1->3)-beta-D-Xyl-(1->4)-Rib-ol-P-Rib-ol-P-3-beta-D-GalNAc-(1->3)-beta-D-GlcNAc-(1->4)-(O-6-P-alpha-D-Man)]-Thr-[protein] + UDP + H(+) [RHEA:46860] PMID:23359570
  Cofactors: Mn(2+)
  Location: Golgi apparatus membrane; Single-pass type II membrane protein
  Evidence for the pathway: by similarity
Member: Glycoprotein-N-acetylgalactosamine 3-beta-galactosyltransferase 1-A, gene c1galt1la, UniProt Q08BL3, EC 2.4.1.122
  an N-acetyl-alpha-D-galactosaminyl derivative + UDP-alpha-D-galactose = a beta-D-galactosyl-(1->3)-N-acetyl-alpha-D-galactosaminyl derivative + UDP + H(+) [RHEA:15621]
  Cofactors: Mn(2+)
  Location: Membrane; Single-pass type II membrane protein
  Function: Glycosyltransferase that generates the core 1 O-glycan Gal-beta1-3GalNAc-alpha1-Ser/Thr (T antigen), which is a precursor for many extended O-glycans in glycoproteins.
  Evidence for the pathway: by similarity
Member: Glycoprotein-N-acetylgalactosamine 3-beta-galactosyltransferase 1-B, gene c1galt1lb, UniProt Q7SYI5, EC 2.4.1.122
  an N-acetyl-alpha-D-galactosaminyl derivative + UDP-alpha-D-galactose = a beta-D-galactosyl-(1->3)-N-acetyl-alpha-D-galactosaminyl derivative + UDP + H(+) [RHEA:15621]
  Cofactors: Mn(2+)
  Location: Membrane; Single-pass type II membrane protein
  Function: Glycosyltransferase that generates the core 1 O-glycan Gal-beta1-3GalNAc-alpha1-Ser/Thr (T antigen), which is a precursor for many extended O-glycans in glycoproteins.
  Evidence for the pathway: by similarity
Member: D-ribitol-5-phosphate cytidylyltransferase, gene crppa, UniProt A0JPF9, EC 2.7.7.40
  D-ribitol 5-phosphate + CTP + H(+) = CDP-L-ribitol + diphosphate [RHEA:12456]
  D-ribose 5-phosphate + CTP + H(+) = CDP-D-ribose + diphosphate [RHEA:53872]
  D-ribulose 5-phosphate + CTP + H(+) = CDP-D-ribulose + diphosphate [RHEA:53612]
  Location: Cytoplasm, cytosol
  Evidence for the pathway: by similarity
Member: Dolichyl-diphosphooligosaccharide--protein glycosyltransferase 48 kDa subunit, gene ddost, UniProt Q6NYS8
  Location: Endoplasmic reticulum membrane; Single-pass type I membrane protein
  Function: Subunit of the oligosaccharyl transferase (OST) complex that catalyzes the initial transfer of a defined glycan (Glc(3)Man(9)GlcNAc(2) in eukaryotes) from the lipid carrier dolichol-pyrophosphate to an asparagine residue within an Asn-Xaa-Ser/Thr consensus motif in nascent polypeptide chains, the first step in protein N-glycosylation (By similarity). N-glycosylation occurs cotranslationally and the complex associates with the Sec61 complex at the channel-forming translocon complex that mediates protein translocation across the endoplasmic reticulum (ER). All subunits are required for a maximal enzyme activity (By similarity). Required for the assembly of both SST3A- and SS3B-containing OST complexes (By similarity).
  Evidence for the pathway: by similarity
Member: Polyprenol dehydrogenase, gene dhrsx, UniProt B8A5W4, EC 1.1.1.441
  a di-trans,poly-cis-polyprenol + NAD(+) => a di-trans,poly-cis-polyprenal + NADH + H(+) [RHEA:80719]
  a di-trans,poly-cis-polyprenol + NADP(+) => a di-trans,poly-cis-polyprenal + NADPH + H(+) [RHEA:80723]
  a di-trans,poly-cis-dolichal + NADPH + H(+) => a di-trans,poly-cis-dolichol + NADP(+) [RHEA:80731]
  a di-trans,poly-cis-dolichal + NADH + H(+) => a di-trans,poly-cis-dolichol + NAD(+) [RHEA:80735]
  Location: Lipid droplet
  Function: Oxidoreductase that plays a key role in early steps of protein N-linked glycosylation by mediating two non-consecutive steps in dolichol biosynthesis (By similarity). Acts both as a NAD(+)-dependent dehydrogenase and as a NADPH-dependent reductase during the conversion of polyprenol into dolichol (By similarity). First catalyzes the NAD(+)-dependent dehydrogenation of polyprenol into polyprenal; polyprenal is then reduced into dolichal by srd5a3 (By similarity). It then catalyzes the NADPH-dependent reduction of dolichal into dolichol (By similarity).
  Evidence for the pathway: by similarity
Member: Exostosin-1a, gene ext1a, UniProt Q5IGR8, EC 2.4.1.224, 2.4.1.225
  3-O-{[(1->4)-beta-D-GlcA-(1->4)-alpha-D-GlcNAc](n)-(1->4)-beta-D-GlcA-(1->3)-beta-D-Gal-(1->3)-beta-D-Gal-(1->4)-beta-D-Xyl}-L-seryl-[protein] + UDP-N-acetyl-alpha-D-glucosamine = 3-O-{alpha-D-GlcNAc-[(1->4)-beta-D-GlcA-(1->4)-alpha-D-GlcNAc](n)-(1->4)-beta-D-GlcA-(1->3)-beta-D-Gal-(1->3)-beta-D-Gal-(1->4)-beta-D-Xyl}-L-seryl-[protein] + UDP + H(+) [RHEA:16213]
  3-O-{alpha-D-GlcNAc-[(1->4)-beta-D-GlcA-(1->4)-alpha-D-GlcNAc](n)-(1->4)-beta-D-GlcA-(1->3)-beta-D-Gal-(1->3)-beta-D-Gal-(1->4)-beta-D-Xyl}-L-seryl-[protein] + UDP-alpha-D-glucuronate = 3-O-{[(1->4)-beta-D-GlcA-(1->4)-alpha-D-GlcNAc](n+1)-(1->4)-beta-D-GlcA-(1->3)-beta-D-Gal-(1->3)-beta-D-Gal-(1->4)-beta-D-Xyl}-L-seryl-[protein] + UDP + H(+) [RHEA:20908]
  Cofactors: Mn(2+)
  Location: Endoplasmic reticulum membrane; Single-pass type II membrane protein
Member: Exostosin-1b, gene ext1b, UniProt Q5IGR7, EC 2.4.1.224, 2.4.1.225
  3-O-{[(1->4)-beta-D-GlcA-(1->4)-alpha-D-GlcNAc](n)-(1->4)-beta-D-GlcA-(1->3)-beta-D-Gal-(1->3)-beta-D-Gal-(1->4)-beta-D-Xyl}-L-seryl-[protein] + UDP-N-acetyl-alpha-D-glucosamine = 3-O-{alpha-D-GlcNAc-[(1->4)-beta-D-GlcA-(1->4)-alpha-D-GlcNAc](n)-(1->4)-beta-D-GlcA-(1->3)-beta-D-Gal-(1->3)-beta-D-Gal-(1->4)-beta-D-Xyl}-L-seryl-[protein] + UDP + H(+) [RHEA:16213]
  3-O-{alpha-D-GlcNAc-[(1->4)-beta-D-GlcA-(1->4)-alpha-D-GlcNAc](n)-(1->4)-beta-D-GlcA-(1->3)-beta-D-Gal-(1->3)-beta-D-Gal-(1->4)-beta-D-Xyl}-L-seryl-[protein] + UDP-alpha-D-glucuronate = 3-O-{[(1->4)-beta-D-GlcA-(1->4)-alpha-D-GlcNAc](n+1)-(1->4)-beta-D-GlcA-(1->3)-beta-D-Gal-(1->3)-beta-D-Gal-(1->4)-beta-D-Xyl}-L-seryl-[protein] + UDP + H(+) [RHEA:20908]
  Cofactors: Mn(2+)
  Location: Endoplasmic reticulum membrane; Single-pass type II membrane protein
Member: Exostosin-1c, gene ext1c, UniProt Q5IGR6, EC 2.4.1.224, 2.4.1.225
  3-O-{[(1->4)-beta-D-GlcA-(1->4)-alpha-D-GlcNAc](n)-(1->4)-beta-D-GlcA-(1->3)-beta-D-Gal-(1->3)-beta-D-Gal-(1->4)-beta-D-Xyl}-L-seryl-[protein] + UDP-N-acetyl-alpha-D-glucosamine = 3-O-{alpha-D-GlcNAc-[(1->4)-beta-D-GlcA-(1->4)-alpha-D-GlcNAc](n)-(1->4)-beta-D-GlcA-(1->3)-beta-D-Gal-(1->3)-beta-D-Gal-(1->4)-beta-D-Xyl}-L-seryl-[protein] + UDP + H(+) [RHEA:16213]
  3-O-{alpha-D-GlcNAc-[(1->4)-beta-D-GlcA-(1->4)-alpha-D-GlcNAc](n)-(1->4)-beta-D-GlcA-(1->3)-beta-D-Gal-(1->3)-beta-D-Gal-(1->4)-beta-D-Xyl}-L-seryl-[protein] + UDP-alpha-D-glucuronate = 3-O-{[(1->4)-beta-D-GlcA-(1->4)-alpha-D-GlcNAc](n+1)-(1->4)-beta-D-GlcA-(1->3)-beta-D-Gal-(1->3)-beta-D-Gal-(1->4)-beta-D-Xyl}-L-seryl-[protein] + UDP + H(+) [RHEA:20908]
  Cofactors: Mn(2+)
  Location: Endoplasmic reticulum membrane; Single-pass type II membrane protein
Member: Beta-1,3-galactosyl-O-glycosyl-glycoprotein beta-1,6-N-acetylglucosaminyltransferase 4, gene gcnt4, UniProt Q71SG7, EC 2.4.1.102
  a 3-O-[beta-D-galactosyl-(1->3)-N-acetyl-alpha-D-galactosaminyl]-L-seryl-[protein] + UDP-N-acetyl-alpha-D-glucosamine = 3-O-{beta-D-galactosyl-(1->3)-[N-acetyl-beta-D-glucosaminyl-(1->6)]-N-acetyl-alpha-D-galactosaminyl}-L-seryl-[protein] + UDP + H(+) [RHEA:56212]
  a 3-O-[beta-D-galactosyl-(1->3)-N-acetyl-alpha-D-galactosaminyl]-L-threonyl-[protein] + UDP-N-acetyl-alpha-D-glucosamine = a 3-O-{beta-D-galactosyl-(1->3)-[N-acetyl-beta-D-glucosaminyl-(1->6)]-N-acetyl-alpha-D-galactosaminyl}-L-threonyl-[protein] + UDP + H(+) [RHEA:56216]
  Location: Golgi apparatus membrane; Single-pass type II membrane protein
Member: Xylosyl- and glucuronyltransferase LARGE1, gene large1, UniProt Q66PG2, EC 2.4.-.-, 2.4.2.-, 2.4.1.-
  3-O-[beta-D-GlcA-(1->3)-beta-D-Xyl-(1->4)-Rib-ol-P-Rib-ol-P-3-beta-D-GalNAc-(1->3)-beta-D-GlcNAc-(1->4)-(O-6-P-alpha-D-Man)]-Thr-[protein] + UDP-alpha-D-xylose => 3-O-[alpha-D-Xyl-(1->3)-beta-D-GlcA-(1->4)-beta-D-Xyl-(1->4)-Rib-ol-P-Rib-ol-P-3-beta-D-GalNAc-(1->3)-beta-D-GlcNAc-(1->4)-(O-6-P-alpha-D-Man)]-Thr-[protein] + UDP + H(+) [RHEA:57336]
  3-O-{(1->[3)-alpha-D-Xyl-(1->3)-beta-D-GlcA-(1->](n)-4)-beta-D-Xyl-(1->4)-Rib-ol-P-Rib-ol-P-3-beta-D-GalNAc-(1->3)-beta-D-GlcNAc-(1->4)-O-6-P-alpha-D-Man}-L-Thr-[protein] + UDP-alpha-D-glucuronate => 3-O-{beta-D-GlcA-(1->[3)-alpha-D-Xyl-(1->3)-beta-D-GlcA-(1->](n)-4)-beta-D-Xyl-(1->4)-Rib-ol-P-Rib-ol-P-3-beta-D-GalNAc-(1->3)-beta-D-GlcNAc-(1->4)-O-6-P-alpha-D-Man}-L-Thr-[protein] + UDP + H(+) [RHEA:67924]
  3-O-{beta-D-GlcA-(1->[3)-alpha-D-Xyl-(1->3)-beta-D-GlcA-(1->](n)-4)-beta-D-Xyl-(1->4)-Rib-ol-P-Rib-ol-P-3-beta-D-GalNAc-(1->3)-beta-D-GlcNAc-(1->4)-O-6-P-alpha-D-Man}-L-Thr-[protein] + UDP-alpha-D-xylose => 3-O-{(1->[3)-alpha-D-Xyl-(1->3)-beta-D-GlcA-(1->](n+1)-4)-beta-D-Xyl-(1->4)-Rib-ol-P-Rib-ol-P-3-beta-D-GalNAc-(1->3)-beta-D-GlcNAc-(1->4)-O-6-P-alpha-D-Man}-L-Thr-[protein] + UDP + H(+) [RHEA:68368]
  Cofactors: Mn(2+)
  Location: Golgi apparatus membrane; Single-pass type II membrane protein
  Evidence for the pathway: by similarity
Member: Xylosyl- and glucuronyltransferase LARGE2s, gene large2, UniProt Q66PG1, EC 2.4.-.-, 2.4.2.-, 2.4.1.-
  3-O-[beta-D-GlcA-(1->3)-beta-D-Xyl-(1->4)-Rib-ol-P-Rib-ol-P-3-beta-D-GalNAc-(1->3)-beta-D-GlcNAc-(1->4)-(O-6-P-alpha-D-Man)]-Thr-[protein] + UDP-alpha-D-xylose => 3-O-[alpha-D-Xyl-(1->3)-beta-D-GlcA-(1->4)-beta-D-Xyl-(1->4)-Rib-ol-P-Rib-ol-P-3-beta-D-GalNAc-(1->3)-beta-D-GlcNAc-(1->4)-(O-6-P-alpha-D-Man)]-Thr-[protein] + UDP + H(+) [RHEA:57336]
  3-O-{(1->[3)-alpha-D-Xyl-(1->3)-beta-D-GlcA-(1->](n)-4)-beta-D-Xyl-(1->4)-Rib-ol-P-Rib-ol-P-3-beta-D-GalNAc-(1->3)-beta-D-GlcNAc-(1->4)-O-6-P-alpha-D-Man}-L-Thr-[protein] + UDP-alpha-D-glucuronate => 3-O-{beta-D-GlcA-(1->[3)-alpha-D-Xyl-(1->3)-beta-D-GlcA-(1->](n)-4)-beta-D-Xyl-(1->4)-Rib-ol-P-Rib-ol-P-3-beta-D-GalNAc-(1->3)-beta-D-GlcNAc-(1->4)-O-6-P-alpha-D-Man}-L-Thr-[protein] + UDP + H(+) [RHEA:67924]
  3-O-{beta-D-GlcA-(1->[3)-alpha-D-Xyl-(1->3)-beta-D-GlcA-(1->](n)-4)-beta-D-Xyl-(1->4)-Rib-ol-P-Rib-ol-P-3-beta-D-GalNAc-(1->3)-beta-D-GlcNAc-(1->4)-O-6-P-alpha-D-Man}-L-Thr-[protein] + UDP-alpha-D-xylose => 3-O-{(1->[3)-alpha-D-Xyl-(1->3)-beta-D-GlcA-(1->](n+1)-4)-beta-D-Xyl-(1->4)-Rib-ol-P-Rib-ol-P-3-beta-D-GalNAc-(1->3)-beta-D-GlcNAc-(1->4)-O-6-P-alpha-D-Man}-L-Thr-[protein] + UDP + H(+) [RHEA:68368]
  Cofactors: Mn(2+)
  Location: Golgi apparatus membrane; Single-pass type II membrane protein
  Evidence for the pathway: by similarity
Member: Dolichyl-diphosphooligosaccharide--protein glycosyltransferase subunit MAGT1, gene magt1, UniProt Q7ZV50
  Location: Cell membrane; Multi-pass membrane protein. Endoplasmic reticulum. Endoplasmic reticulum membrane; Multi-pass membrane protein
  Function: Accessory component of the STT3B-containing form of the N-oligosaccharyl transferase (OST) complex which catalyzes the transfer of a high mannose oligosaccharide from a lipid-linked oligosaccharide donor to an asparagine residue within an Asn-Xaa-Ser/Thr consensus motif in nascent polypeptide chains. Involved in N-glycosylation of STT3B-dependent substrates. Specifically required for the glycosylation of a subset of acceptor sites that are near cysteine residues; in this function seems to act redundantly with TUSC3. In its oxidized form proposed to form transient mixed disulfides with a glycoprotein substrate to facilitate access of STT3B to the unmodified acceptor site. Also has oxidoreductase-independent functions in the STT3B-containing OST complex possibly involving substrate recognition. Could indirectly play a role in Mg(2+) transport (PubMed:19717468).
  Evidence for the pathway: by similarity
Member: Alpha-1,3-mannosyl-glycoprotein 4-beta-N-acetylglucosaminyltransferase B, gene mgat4bQ9UQ53, UniProt Q6GMK0, EC 2.4.1.145
  N(4)-{beta-D-GlcNAc-(1->2)-alpha-D-Man-(1->3)-[beta-D-GlcNAc-(1->2)-alpha-D-Man-(1->6)]-beta-D-Man-(1->4)-beta-D-GlcNAc-(1->4)-beta-D-GlcNAc}-L-asparaginyl-[protein] + UDP-N-acetyl-alpha-D-glucosamine => N(4)-{beta-D-GlcNAc-(1->2)-[beta-D-GlcNAc-(1->4)]-alpha-D-Man-(1->3)-[beta-D-GlcNAc-(1->2)-alpha-D-Man-(1->6)]-beta-D-Man-(1->4)-beta-D-GlcNAc-(1->4)-beta-D-GlcNAc}-L-asparaginyl-[protein] + UDP + H(+) [RHEA:16057]
  an N(4)-{beta-D-GlcNAc-(1->2)-alpha-D-Man-(1->3)-[alpha-D-Man-(1->6)]-beta-D-Man-(1->4)-beta-D-GlcNAc-(1->4)-beta-D-GlcNAc}-L-asparaginyl-[protein] + UDP-N-acetyl-alpha-D-glucosamine => an N(4)-{beta-D-GlcNAc-(1->2)-[beta-D-GlcNAc-(1->4)]-alpha-D-Man-(1->3)-[alpha-D-Man-(1->6)]-beta-D-Man-(1->4)-beta-D-GlcNAc-(1->4)-beta-D-GlcNAc}-L-asparaginyl-[protein] + UDP + H(+) [RHEA:69615]
  an N(4)-{beta-D-GlcNAc-(1->2)-alpha-D-Man-(1->3)-[beta-D-GlcNAc-(1->2)-[beta-D-GlcNAc-(1->6)]-alpha-D-Man-(1->6)]-beta-D-Man-(1->4)-beta-D-GlcNAc-(1->4)-beta-D-GlcNAc}-L-asparaginyl-[protein] + UDP-N-acetyl-alpha-D-glucosamine => an N(4)-{beta-D-GlcNAc-(1->2)-[beta-D-GlcNAc-(1->4)]-alpha-D-Man-(1->3)-[beta-D-GlcNAc-(1->2)-[beta-D-GlcNAc-(1->6)]-alpha-D-Man-(1->6)]-beta-D-Man-(1->4)-beta-D-GlcNAc-(1->4)-beta-D-GlcNAc}-L-asparaginyl-[protein] + UDP + H(+) [RHEA:69619]
  an N(4)-{beta-D-GlcNAc-(1->2)-alpha-D-Man-(1->3)-[beta-D-GlcNAc-(1->2)-alpha-D-Man-(1->6)]-beta-D-Man-(1->4)-beta-D-GlcNAc-(1->4)-[alpha-L-Fuc-(1->6)]-beta-D-GlcNAc}-L-asparaginyl-[protein] + UDP-N-acetyl-alpha-D-glucosamine => N(4)-{beta-D-GlcNAc-(1->2)-[beta-D-GlcNAc-(1->4)]-alpha-D-Man-(1->3)-[beta-D-GlcNAc-(1->2)-alpha-D-Man-(1->6)]-beta-D-Man-(1->4)-beta-D-GlcNAc-(1->4)-[alpha-L-Fuc-(1->6)]-beta-D-GlcNAc}-asparaginyl-[protein] + UDP + H(+) [RHEA:69623]
  an N(4)-{beta-D-GlcNAc-(1->2)-alpha-D-Man-(1->3)-[beta-D-Gal-(1->4)-beta-D-GlcNAc-(1->2)-alpha-D-Man-(1->6)]-beta-D-Man-(1->4)-beta-D-GlcNAc-(1->4)-beta-D-GlcNAc}-L-asparaginyl-[protein] + UDP-N-acetyl-alpha-D-glucosamine => an N(4)-{beta-D-GlcNAc-(1->2)-[beta-D-GlcNAc-(1->4)]-alpha-D-Man-(1->3)-[beta-D-Gal-(1->4)-beta-D-GlcNAc-(1->2)-alpha-D-Man-(1->6)]-beta-D-Man-(1->4)-beta-D-GlcNAc-(1->4)-beta-D-GlcNAc}-L-asparaginyl-[protein] + UDP + H(+) [RHEA:69627]
  N(4)-{beta-D-GlcNAc-(1->2)-alpha-D-Man-(1->3)-[alpha-D-Man-(1->3)-{alpha-D-Man-(1->6)}-alpha-D-Man-(1->6)]-beta-D-Man-(1->4)-beta-D-GlcNAc-(1->4)-beta-D-GlcNAc}-asparaginyl-[protein] + UDP-N-acetyl-alpha-D-glucosamine => N(4)-{beta-D-GlcNAc-(1->2)-[beta-D-GlcNAc-(1->4)]-alpha-D-Man-(1->3)-[alpha-D-Man-(1->3)-{alpha-D-Man-(1->6)}-alpha-D-Man-(1->6)]-beta-D-Man-(1->4)-beta-D-GlcNAc-(1->4)-beta-D-GlcNAc}-asparaginyl-[protein] + UDP + H(+) [RHEA:69631]
  N(4)-{beta-D-GlcNAc-(1->2)-alpha-D-Man-(1->3)-beta-D-Man-(1->4)-beta-D-GlcNAc-(1->4)-beta-D-GlcNAc}-asparaginyl-[protein] + UDP-N-acetyl-alpha-D-glucosamine => N(4)-{beta-D-GlcNAc-(1->2)-[beta-D-GlcNAc-(1->4)]-alpha-D-Man-(1->3)-beta-D-Man-(1->4)-beta-D-GlcNAc-(1->4)-beta-D-GlcNAc}-asparaginyl-[protein] + UDP + H(+) [RHEA:69635]
  Cofactors: a divalent metal cation
  Location: Golgi apparatus membrane; Single-pass type II membrane protein
  Evidence for the pathway: by similarity
Member: Alpha-1,3-mannosyl-glycoprotein 4-beta-N-acetylglucosaminyltransferase C, gene mgat4c, UniProt Q5U3T0, EC 2.4.1.145
  N(4)-{beta-D-GlcNAc-(1->2)-alpha-D-Man-(1->3)-[beta-D-GlcNAc-(1->2)-alpha-D-Man-(1->6)]-beta-D-Man-(1->4)-beta-D-GlcNAc-(1->4)-beta-D-GlcNAc}-L-asparaginyl-[protein] + UDP-N-acetyl-alpha-D-glucosamine = N(4)-{beta-D-GlcNAc-(1->2)-[beta-D-GlcNAc-(1->4)]-alpha-D-Man-(1->3)-[beta-D-GlcNAc-(1->2)-alpha-D-Man-(1->6)]-beta-D-Man-(1->4)-beta-D-GlcNAc-(1->4)-beta-D-GlcNAc}-L-asparaginyl-[protein] + UDP + H(+) [RHEA:16057]
  Cofactors: a divalent metal cation
  Location: Golgi apparatus membrane; Single-pass type II membrane protein
  Function: Glycosyltransferase that participates in the transfer of N-acetylglucosamine (GlcNAc) to the core mannose residues of N-linked glycans. Catalyzes the formation of the GlcNAcbeta1-4 branch on the GlcNAcbeta1-2Manalpha1-3 arm of the core structure of N-linked glycans (By similarity).
Member: Dehydrodolichyl diphosphate synthase complex subunit nus1, gene nus1, UniProt Q6DHR8, EC 2.5.1.87
  n isopentenyl diphosphate + (2E,6E)-farnesyl diphosphate = a di-trans,poly-cis-polyprenyl diphosphate + n diphosphate [RHEA:53008]
  Cofactors: Mg(2+)
  Location: Endoplasmic reticulum membrane; Multi-pass membrane protein
  Function: With DHDDS, forms the dehydrodolichyl diphosphate synthase (DDS) complex, an essential component of the dolichol monophosphate (Dol-P) biosynthetic machinery. Adds multiple copies of isopentenyl pyrophosphate (IPP) to farnesyl pyrophosphate (FPP) to produce dehydrodolichyl diphosphate (Dedol-PP), a precursor of dolichol which is utilized as a sugar carrier in protein glycosylation in the endoplasmic reticulum (ER). Regulates the glycosylation and stability of nascent NPC2, thereby promoting trafficking of LDL-derived cholesterol. Acts as a specific receptor for the N-terminus of Nogo-B, a neural and cardiovascular regulator.
  Evidence for the pathway: curator inference
Member: Oligosaccharyltransferase complex subunit ostc, gene ostc, UniProt Q7ZWJ3
  Location: Membrane; Multi-pass membrane protein
  Function: Specific component of the STT3A-containing form of the oligosaccharyl transferase (OST) complex that catalyzes the initial transfer of a defined glycan (Glc(3)Man(9)GlcNAc(2) in eukaryotes) from the lipid carrier dolichol-pyrophosphate to an asparagine residue within an Asn-Xaa-Ser/Thr consensus motif in nascent polypeptide chains, the first step in protein N-glycosylation. N-glycosylation occurs cotranslationally and the complex associates with the Sec61 complex at the channel-forming translocon complex that mediates protein translocation across the endoplasmic reticulum (ER). All subunits are required for a maximal enzyme activity.
  Evidence for the pathway: by similarity
Member: GDP-fucose protein O-fucosyltransferase 3, gene pofut3, UniProt Q5F2N3, EC 2.4.1.221
  L-threonyl-[protein] + GDP-beta-L-fucose => 3-O-(alpha-L-fucosyl)-L-threonyl-[protein] + GDP + H(+) [RHEA:70491]
  L-seryl-[protein] + GDP-beta-L-fucose => 3-O-(alpha-L-fucosyl)-L-seryl-[protein] + GDP + H(+) [RHEA:63644]
  Location: Endoplasmic reticulum membrane; Single-pass type II membrane protein
  Evidence for the pathway: by similarity
Member: GDP-fucose protein O-fucosyltransferase 4, gene pofut4, UniProt Q08C60, EC 2.4.1.221
  L-threonyl-[protein] + GDP-beta-L-fucose => 3-O-(alpha-L-fucosyl)-L-threonyl-[protein] + GDP + H(+) [RHEA:70491]
  L-seryl-[protein] + GDP-beta-L-fucose => 3-O-(alpha-L-fucosyl)-L-seryl-[protein] + GDP + H(+) [RHEA:63644]
  Location: Endoplasmic reticulum membrane; Single-pass type II membrane protein
  Evidence for the pathway: by similarity
Member: Protein O-glucosyltransferase 2, gene poglut2, UniProt Q7ZVE6, EC 2.4.1.-, 2.4.2.-
  L-seryl-[EGF-like domain protein] + UDP-alpha-D-glucose = 3-O-(beta-D-glucosyl)-L-seryl-[EGF-like domain protein] + UDP + H(+) [RHEA:58116]
  L-seryl-[EGF-like domain protein] + UDP-alpha-D-xylose = 3-O-(beta-D-xylosyl)-L-seryl-[EGF-like domain protein] + UDP + H(+) [RHEA:62016]
  Location: Endoplasmic reticulum lumen
  Evidence for the pathway: by similarity
Member: Protein O-linked-mannose beta-1,4-N-acetylglucosaminyltransferase 2, gene pomgnt2, UniProt Q5NDE5, EC 2.4.1.312
  3-O-(alpha-D-mannosyl)-L-threonyl-[protein] + UDP-N-acetyl-alpha-D-glucosamine = 3-O-(N-acetyl-beta-D-glucosaminyl-(1->4)-alpha-D-mannosyl)-L-threonyl-[protein] + UDP + H(+) [RHEA:37663]
  Location: Endoplasmic reticulum membrane; Single-pass type II membrane protein
  Function: O-linked mannose beta-1,4-N-acetylglucosaminyltransferase that transfers UDP-N-acetyl-D-glucosamine to the 4-position of the mannose to generate N-acetyl-D-glucosamine-beta-1,4-O-D-mannosylprotein. Involved in the biosynthesis of the phosphorylated O-mannosyl trisaccharide (N-acetylgalactosamine-beta-3-N-acetylglucosamine-beta-4-(phosphate-6-)mannose), a carbohydrate structure present in alpha-dystroglycan (DAG1), which is required for binding laminin G-like domain-containing extracellular proteins with high affinity (By similarity).
  Evidence for the pathway: by similarity
Member: Protein O-mannosyl-transferase 1, gene pomt1, UniProt F1QF89, EC 2.4.1.109
  a di-trans,poly-cis-dolichyl beta-D-mannosyl phosphate + L-seryl-[protein] = 3-O-(alpha-D-mannosyl)-L-seryl-[protein] + a di-trans,poly-cis-dolichyl phosphate + H(+) [RHEA:17377] PMID:20466645
  a di-trans,poly-cis-dolichyl beta-D-mannosyl phosphate + L-threonyl-[protein] = 3-O-(alpha-D-mannosyl)-L-threonyl-[protein] + a di-trans,poly-cis-dolichyl phosphate + H(+) [RHEA:53396] PMID:20466645
  Location: Endoplasmic reticulum membrane; Multi-pass membrane protein
  Evidence for the pathway: experimental (PMID:20466645)
Member: Protein O-mannosyl-transferase 2, gene pomt2, UniProt F1Q8R9, EC 2.4.1.109
  a di-trans,poly-cis-dolichyl beta-D-mannosyl phosphate + L-seryl-[protein] = 3-O-(alpha-D-mannosyl)-L-seryl-[protein] + a di-trans,poly-cis-dolichyl phosphate + H(+) [RHEA:17377] PMID:20466645
  a di-trans,poly-cis-dolichyl beta-D-mannosyl phosphate + L-threonyl-[protein] = 3-O-(alpha-D-mannosyl)-L-threonyl-[protein] + a di-trans,poly-cis-dolichyl phosphate + H(+) [RHEA:53396] PMID:20466645
  Location: Endoplasmic reticulum membrane; Multi-pass membrane protein
  Function: Transfers mannosyl residues to the hydroxyl group of serine or threonine residues. Coexpression of both POMT1 and POMT2 is necessary for enzyme activity, expression of either POMT1 or POMT2 alone is insufficient.
  Evidence for the pathway: experimental (PMID:20466645)
Member: Ribitol-5-phosphate xylosyltransferase 1, gene rxylt1, UniProt Q08CD5, EC 2.4.2.61
  3-O-[Rib-ol-P-Rib-ol-P-3-beta-D-GalNAc-(1->3)-beta-D-GlcNAc-(1->4)-(O-6-P-alpha-D-Man)]-Thr-[protein] + UDP-alpha-D-xylose => 3-O-[beta-D-Xyl-(1->4)-Rib-ol-P-Rib-ol-P-3-beta-D-GalNAc-(1->3)-beta-D-GlcNAc-(1->4)-(O-6-P-alpha-D-Man)]-Thr-[protein] + UDP + H(+) [RHEA:57880]
  Location: Golgi apparatus membrane; Single-pass type II membrane protein
  Function: Acts as a UDP-D-xylose:ribitol-5-phosphate beta1,4-xylosyltransferase, which catalyzes the transfer of UDP-D-xylose to ribitol 5-phosphate (Rbo5P) to form the Xylbeta1-4Rbo5P linkage on O-mannosyl glycan (By similarity). Participates in the biosynthesis of the phosphorylated O-mannosyl trisaccharide (N-acetylgalactosamine-beta-3-N-acetylglucosamine-beta-4-(phosphate-6-)mannose), a carbohydrate structure present in alpha-dystroglycan (DAG1), which is required for binding laminin G-like domain-containing extracellular proteins with high affinity (PubMed:27130732).
  Evidence for the pathway: by similarity
Member: Polyprenal reductase, gene srd5a3, UniProt Q5RIU9, EC 1.3.1.94, 1.3.1.22
  a di-trans,poly-cis-polyprenal + NADPH + H(+) => a di-trans,poly-cis-dolichal + NADP(+) [RHEA:80727]
  a 3-oxo-Delta(4)-steroid + NADPH + H(+) => a 3-oxo-5alpha-steroid + NADP(+) [RHEA:54384]
  5alpha-androstan-3,17-dione + NADP(+) => androst-4-ene-3,17-dione + NADPH + H(+) [RHEA:50816]
  testosterone + NADPH + H(+) => 17beta-hydroxy-5alpha-androstan-3-one + NADP(+) [RHEA:50820]
  Location: Endoplasmic reticulum membrane; Multi-pass membrane protein
  Function: Plays a key role in early steps of protein N-linked glycosylation by being involved in the conversion of polyprenol into dolichol (By similarity). Acts as a polyprenal reductase that mediates the reduction of polyprenal into dolichal in a NADP-dependent mechanism (By similarity). Dolichols are required for the synthesis of dolichol-linked monosaccharides and the oligosaccharide precursor used for N-glycosylation (By similarity). Also able to convert testosterone (T) into 5-alpha-dihydrotestosterone (DHT) (By similarity).
  Evidence for the pathway: by similarity
Member: Dolichyl-diphosphooligosaccharide--protein glycosyltransferase subunit TMEM258, gene tmem258, UniProt Q6PBS6
  Location: Membrane; Multi-pass membrane protein. Endoplasmic reticulum. Cytoplasm
  Function: Subunit of the oligosaccharyl transferase (OST) complex that catalyzes the initial transfer of a defined glycan (Glc(3)Man(9)GlcNAc(2) in eukaryotes) from the lipid carrier dolichol-pyrophosphate to an asparagine residue within an Asn-Xaa-Ser/Thr consensus motif in nascent polypeptide chains, the first step in protein N-glycosylation. N-glycosylation occurs cotranslationally and the complex associates with the Sec61 complex at the channel-forming translocon complex that mediates protein translocation across the endoplasmic reticulum (ER). All subunits are required for a maximal enzyme activity.
  Evidence for the pathway: by similarity

Pathway: protein glycosylation (protein modification) in Danio rerio (Zebrafish) (Brachydanio rerio).
